glutaric acid
Homo sapiens, Comparative Toxicogenomics Database, MeSH C035736

Glutaric acid results in increased activity of protein:
- SLC22A6, SLC22A8 (PMID 28629854)

Interactions in context:
- glutaric acid promotes the reaction [SLC22A11 protein results in increased import of 6-carboxyfluorescein] (PMID 20639259)
- glutaric acid promotes the reaction [SLC22A11 protein results in increased import of estrone sulfate] (PMID 20639259)
- glutaric acid promotes the reaction [SLC22A11 protein results in increased import of perfluorooctanoic acid] (PMID 20639259)
- glutaric acid inhibits the reaction [SLC22A6 protein results in increased transport of 2-amino-3-(2-amino-2-carboxyethylsulfanyl-mercuricsulfanyl)-propionic acid analog] (PMID 15284288)
- glutaric acid promotes the reaction [SLC22A6 protein results in increased import of 6-carboxyfluorescein] (PMID 28629854)
- glutaric acid promotes the reaction [SLC22A6 results in increased export of p-Aminohippuric Acid] (PMID 19643159)
- SLC22A6 protein results in increased import of glutaric acid (PMID 28629854)
- glutaric acid promotes the reaction [SLC22A8 protein results in increased import of 6-carboxyfluorescein] (PMID 28629854)
- SLC22A8 protein results in increased import of glutaric acid (PMID 28629854)

Effects on cell and tissue processes:
- [aristolochic acid I affects cellular metabolic process] which results in increased abundance of glutaric acid, in Kidney, Cell Line (PMID 33212167)
